Acap2 (MGI:MGI:1925868)
Organism: Mus musculus
Type: Gene Ontology causal activity model

Annotated activities:
- Acap2 has GTPase activator activity [GO_REF:0000008]
- Acap2 acts causally upstream of or within actin filament-based process [GO_REF:0000008]
- Acap2 has phosphatidylinositol-3,5-bisphosphate binding [PMID 11001876]
Other statements:
- Acap2 (located in ruffle) [GO_REF:0000008]